molybdenum cofactor biosynthesis (MetaCyc pathway; reactions matched in BKMS-react)

1. adenylyl-molybdopterin + molybdate + 6 H+ = molybdenum cofactor + AMP + H2O
   enzyme: molybdopterin molybdotransferase (EC 2.10.1.1) [Homo sapiens GPHN; Mus musculus Gphn; Escherichia coli K-12 moeA; Arabidopsis thaliana CNX1; Bacillus subtilis subsp. subtilis str. 168 moeA]
   note: natural substrates, nucleotide, protein
   ids: MetaCyc RXN-8348; BRENDA BR49440
2. ATP + H2Dtpp-mP = diphosphate + H2Dtpp-mADP
   enzyme: molybdopterin adenylyltransferase (EC 2.7.7.75) [Homo sapiens GPHN; Mus musculus Gphn; Escherichia coli K-12 mog; Arabidopsis thaliana CNX1]
   note: natural substrates, nucleotide
   ids: MetaCyc RXN-8344; BRENDA BR49475
3. ATP + H2O + molybdate/out = ADP + phosphate + molybdate/in
   enzyme: ABC-type molybdate transporter (EC 7.3.2.5) [Escherichia coli K-12 modC]
   note: natural substrates
   ids: MetaCyc ABC-19-RXN; BRENDA BS141429
Gene names in square brackets are Swiss-Prot proteins with that EC number.